SMAD3-SMAD4-SKIL complex
Homo sapiens, CORUM

SnoN, and SMAD heteromers can form a joint structural core for the binding of other transcription modulators.(PMID:28397834)

Synonyms: SNON-SMAD3-SMAD4 Protein Complex
Functions: regulation of transforming growth factor beta receptor signaling pathway
Cell line: in vitro
Purification: x-ray crystallography
Reference: PMID 28397834

Subunits (3):
- SMAD3 (SMAD family member 3): Mothers against decapentaplegic homolog 3
- SKIL (SKI like proto-oncogene): Ski-like protein
- SMAD4 (SMAD family member 4): Mothers against decapentaplegic homolog 4
